Olfr444 (MGI:MGI:3030278)
Organism: Mus musculus
Type: Gene Ontology causal activity model

Annotated activities:
- Or2a56 acts causally upstream of or within sensory perception of smell [sequence alignment: PMID 14611657]
- Or2a56 acts causally upstream of or within G protein-coupled receptor signaling pathway [sequence alignment: PMID 14611657]
- Or2a56 has olfactory receptor activity [sequence alignment: PMID 14611657]
Other statements:
- Or2a56 (located in membrane) [sequence alignment: PMID 14611657]